Possible Homo sapiens genes, matched automatically to the figure's text: TNF, JAK3, STAT3, STAT6

Caption: The contribution of interleukins (IL) 12, 17, 23 and tumour necrosis factor α (TNF-α) to the tumour microenvironment in mycosis fungoides (MF). IL-12 has been indirectly restoring the cytotoxic mediated CD8(+) answer and promoting tumour regression by stimulating the differentiation of pre-T-helper 1 lymphocytes. IL-23 can stimulate pre-T-helper 1 lymphocytes, followed by creating T-helper 17 cells subset and increased secretion of IL-17 proinflammatory cytokines. MF cell is also able to secrete IL-17A, IL-17F and IL-17A/IL-17F heterodimers. It is reinforced by upregulated JAK3/STAT3 pathway, which has been shown to be promoted by activated T-cell receptor (TCR), which is necessary for malignant transformation in MF to occur. One of the possible ways of activating TCR is related to Staphylococcal enterotoxin A. NF-kB upregulation, with its anti-apoptotic effect on lymphoma cells, seems to be important and relevant in the pathogenesis of CTCL. It has been promoted by TNF-α as well as proinflammatory IL-17 cytokines. IL-25 (IL-17E) is promoting STAT6 pathway. Those interactions result in increased IL-13 secretion (also in autocrine manner). Especially in the advanced stage of the disease it contributes to forming Th-2 cytokine profile, what results in decreased cytotoxic immunosurveillance and tumour growth
Paper: Safety and danger of biologic treatments in psoriasis in context of cutaneous T-cell lymphoma (CTCL). Karol Kołkowski, et al. Postepy Dermatol Alergol. 2021 Dec;38(6):953-960. PMC8802973, F1
Pathway figure: Safety and danger of biologic treatments in psoriasis in context of cutaneous T-cell lymphoma (CTCL)
